Caption: Predicted sulfur-containing amino acid metabolism, including the reverse transsulfuration pathway, in bifidobacteria.Hcys: homocysteine; Met: methionine; SAM: S-adenosylmethionine; SAH: S-adenosylhomocysteine; SRH: S-ribosylhomocysteine. Names set in italics in boxes represent the names of genes encoding enzymes in the S-adenosylmethionine (SAM) cycle. metE: encoding methionine synthase; metK: encoding methionine adenosyltransferase; dcm1: encoding cytosine 5-methyltransferase; ahcY: encoding adenosylhomocysteinase; pfs: encoding S-adenosylhomocysteine nucleosidase; luxS: encoding S-ribosylhomocysteinase.
Paper: Methionine utilization by bifidobacteria: possible existence of a reverse transsulfuration pathway. Masaru WADA, et al. Biosci Microbiota Food Health. 2021;40(1):80-83. PMC7817509, F1
Pathway figure: Predicted sulfur-containing amino acid metabolism, including the reverse transsulfuration pathway, in bifidobacteria.Hcys: homocysteine; Met: methionine; SAM: S-adenosylmethionine; SAH: S-adenosylhomocysteine; SRH: S-ribosylhomocysteine
